Organism: Homo sapiens
Source: TRRUST v2
Content: regulatory links found by sentence-based text mining and checked by hand

Activated targets (1):
- LRP5 (LDL receptor related protein 5): PMID 20141633

Repressed targets (2):
- RBP3 (retinol binding protein 3): PMID 15277472, 15963234
- RHO (rhodopsin): PMID 15277472, 15963234

Targets, direction not stated (1):
- CLCNKA (chloride voltage-gated channel Ka): PMID 10982849, 11473619

Transcription factor: KLF15 (KLF transcription factor 15)
